UMP biosynthesis via de novo pathway in Pyrobaculum neutrophilum (strain DSM 2338 / JCM 9278 / NBRC 100436 / V24Sta) (Thermoproteus neutrophilus)

Class: Pyrimidine metabolism

Sub-pathway: (S)-dihydroorotate from bicarbonate
Step 2 of 3: Aspartate carbamoyltransferase catalytic subunit, gene pyrB (Tneu_0024), UniProt B1Y9R0, EC 2.1.3.2
  carbamoyl phosphate + L-aspartate = N-carbamoyl-L-aspartate + phosphate + H(+) [RHEA:20013]
  Evidence for the pathway: by sequence model
